Chlormadinone
KEGG drug group DG00469

Class
Antineoplastic
DG01591  Androgen receptor antagonist
Hormonal agent
DG02004  Progesterone
DG01666  Progesterone receptor agonist

Members
D07670  Chlormadinone (INN)
D01299  Chlormadinone acetate (JP18/USAN)  <JP>

Comment
ATC code: G03DB06
